# TrpR regulon

Organism: Klebsiella pneumoniae subsp. pneumoniae MGH 78578
Source: RegPrecise 3
Regulator type: Transcription factor
Regulation mode: repressor
Size: 8 genes in 4 operons
Method: comparative genomics reconstruction; positions are relative to the first gene's start codon

Regulated operons:
- trpE-trpD-trpC-trpB-trpA. Site: CGAACTAGTTAACTAGTACG at -198 (score 6.3). Genes: trpE (KPN_01257): Anthranilate synthase, aminase component (EC 4.1.3.27); trpD (KPN_01256): Anthranilate synthase, amidotransferase component (EC 4.1.3.27) / Anthranilate phosphoribosyltransferase (EC 2.4.2.18); trpC (KPN_01255): Indole-3-glycerol phosphate synthase (EC 4.1.1.48) / Phosphoribosylanthranilate isomerase (EC 5.3.1.24); trpB (KPN_01254): Tryptophan synthase beta chain (EC 4.2.1.20); trpA (KPN_01253): Tryptophan synthase alpha chain (EC 4.2.1.20).
- trpR. Site: TGTACTCGTTGAAGAGTACA at -65 (score 5.7). Genes: trpR (KPN_04848): Trp operon repressor.
- mtr. Site: TGTACTCGTGTACTGGTACA at -71 (score 5.9). Genes: mtr (KPN_03569): Tryptophan-specific transport protein.
- aroH. Site: TGTACTAATACACTAGTACA at -162 (score 4.9). Genes: aroH (KPN_02162): 2-keto-3-deoxy-D-arabino-heptulosonate-7-phosphate synthase (EC 2.5.1.54).

Biological process: Tryptophan biosynthesis
Effector: Tryptophan
Regulator family: TrpR
Regulator locus tag: KPN_04848
Regulog: TrpR - Enterobacteriales
